This is a simple mathematical model describing the interactions of an advanced melanoma tumor with both the immune system and the immunotherapy drug, pembrolizumab.
Publication: Predicting response to pembrolizumab in metastatic melanoma by a new personalization algorithm. | Tsur N, Kogan Y, Avizov-Khodak E, Vaeth D, Vogler N, Utikal J, Lotem M, Agur Z | Journal of translational medicine , 10/ 2019 , Volume 17 , Issue 1 , pages: 338 , PubMed ID: 31590677 | Optimata Ltd., Hate'ena St. 10, POB 282, 6099100, Bene-Ataroth, Israel. | BACKGROUND:At present, immune checkpoint inhibitors, such as pembrolizumab, are widely used in the therapy of advanced non-resectable melanoma, as they induce more durable responses than other available treatments. However, the overall response rate does not exceed 50% and, considering the high costs and low life expectancy of nonresponding patients, there is a need to select potential responders before therapy. Our aim was to develop a new personalization algorithm which could be beneficial in the clinical setting for predicting time to disease progression under pembrolizumab treatment. METHODS:We developed a simple mathematical model for the interactions of an advanced melanoma tumor with both the immune system and the immunotherapy drug, pembrolizumab. We implemented the model in an algorithm which, in conjunction with clinical pretreatment data, enables prediction of the personal patient response to the drug. To develop the algorithm, we retrospectively collected clinical data of 54 patients with advanced melanoma, who had been treated by pembrolizumab, and correlated personal pretreatment measurements to the mathematical model parameters. Using the algorithm together with the longitudinal tumor burden of each patient, we identified the personal mathematical models, and simulated them to predict the patient's time to progression. We validated the prediction capacity of the algorithm by the Leave-One-Out cross-validation methodology. RESULTS:Among the analyzed clinical parameters, the baseline tumor load, the Breslow tumor thickness, and the status of nodular melanoma were significantly correlated with the activation rate of CD8+ T cells and the net tumor growth rate. Using the measurements of these correlates to personalize the mathematical model, we predicted the time to progression of individual patients (Cohen's κ = 0.489). Comparison of the predicted and the clinical time to progression in patients progressing during the follow-up period showed moderate accuracy (R2 = 0.505). CONCLUSIONS:Our results show for the first time that a relatively simple mathematical mechanistic model, implemented in a personalization algorithm, can be personalized by clinical data, evaluated before immunotherapy onset. The algorithm, currently yielding moderately accurate predictions of individual patients' response to pembrolizumab, can be improved by training on a larger number of patients. Algorithm validation by an independent clinical dataset will enable its use as a tool for treatment personalization.

Format: SBML (L2V4)

Annotations: hasProperty (2 statements); Mathematical Modelling Ontology Ordinary differential equation model; NCIt Immunotherapy

This describes Tsur2019 - Predicting response to pembrolizumab in metastatic melanoma by a new personalization algorithm (BioModels MODEL1911150001).